Kinase: Rps6ka3 (ribosomal protein S6 kinase A3)
Organism: Mus musculus
Source: PhosphoSitePlus kinase-substrate dataset
Notation: residue and position, then seven residues on each side, with modifiable residues in lower case

Substrates (12):
- Atf4 (activating transcription factor 4): S251 NLPsPGGsRGSPRPK (in vivo and in vitro)
- Bad (BCL2-associated agonist of cell death): S112 ETRsRHssyPAGtEE in Bcl-2_BAD (in vivo and in vitro)
- Bsn (bassoon): S2860 KTLQRsLsDPKPLsP (in vitro, rat kinase)
- Casp8 (caspase 8): T265 KMKDRKGtDCDKEAL in Peptidase_C14 (in vitro)
- Fos (Fos proto-oncogene, AP-1 transcription factor subunit): S362 AAAHRKGsSSNEPSS (in vivo)
- H3c1 (H3 clustered histone 1): S10 tkQTARkstGGkAPr in Histone (in vivo and in vitro)
- H3f3b (H3.3 histone B): S10 tKQTARksTGGkAPR in Histone (in vitro)
- Hmgn1 (high mobility group nucleosomal binding domain 1): S7 _MPKRKVsADGAAkA in HMG14_17 (in vitro)
- Mastl (microtubule associated serine/threonine kinase-like): T297 QCRKRLGtSSTSSQS (in vivo); T297 QCRKRLGtSSTSSQS (in vitro, human kinase)
- Nr4a1 (nuclear receptor subfamily 4, group A, member 1): S354 GRRGRLPsKPKQPPD (in vitro, human kinase)
- Rps6ka3 (ribosomal protein S6 kinase A3): S386 HQLFRGFsFVAITSD in Pkinase_C (in vivo)
- Traf6 (TNF receptor-associated factor 6): S46 SASTGNLsssFMEEI (in vitro); S48 STGNLsssFMEEIQG (in vitro); S47 ASTGNLsssFMEEIQ (in vitro)
